Methyldopa (levorotatory)
KEGG drug group DG00248

## Class
Cardiovascular agent
DG01738  Centrally-acting antiadrenergic
DG01456  Adrenergic receptor agonist
DG01450  alpha-Adrenergic receptor agonist
DG01449  alpha2-Adrenergic receptor agonist
DG01951  Catecholamine adrenergic receptor agonist
DG01617  Catecholamine synthesis inhibitors
DG03231  Antihypertensive

## Members
D08205  Methyldopa (INN)
D00405  Methyldopa (USP); Methyldopa hydrate (JP18)  <JP/US>

## Comment
ATC code: C02AB01
